MNXR196585: reaction in the MetaNetX namespace

Reaction: D-glucose (MNXM1364061) + ginsenoside F2 (MNXM1371025) = (20S)-ginsenoside Rd (MNXM726320) + H2O (WATER)
Mass and charge balanced.

The same reaction in each source database:
- ModelSEED rxn47638: H2O + ginsenoside Rd = D-Glucose + ginsenoside F2
